Pyrogallol
Rattus norvegicus, Comparative Toxicogenomics Database, MeSH D011748

Pyrogallol results in decreased activity of protein:
- Gpx1, Sod1 (PMID 35944648)

Pyrogallol results in increased expression of protein:
- Il6, Ptgs2 (PMID 35944648)

Pyrogallol results in increased activity of protein:
- Cat (PMID 35944648)

Pyrogallol results in decreased expression of protein:
- Epo (PMID 9927288)

Interactions in context:
- acetovanillone inhibits the reaction [Pyrogallol results in increased activity of CAT protein] (PMID 35944648)
- acetovanillone inhibits the reaction [Pyrogallol results in increased activity of GPX1 protein] (PMID 35944648)
- acetovanillone inhibits the reaction [Pyrogallol results in increased expression of IL6 protein] (PMID 35944648)
- acetovanillone inhibits the reaction [Pyrogallol results in increased activity of LPO protein] (PMID 35944648)
- acetovanillone inhibits the reaction [Pyrogallol results in increased expression of PTGS2 protein] (PMID 35944648)

Effects on cell and tissue processes:
- acetovanillone inhibits the reaction [Pyrogallol results in increased membrane lipid catabolic process], in Liver (PMID 35944648)
- Pyrogallol results in increased membrane lipid catabolic process, in Liver (PMID 35944648)
- Pyrogallol results in increased positive regulation of cell population proliferation, in Coronary Vessels, Endothelial Cells, Cells, Cultured (PMID 14871555)
